MNXR156587: Short O-antigen group O:9 export

Reaction: Periplasmic lipopolysaccharide group O:9 with a short O antigen polysaccharide [side 1] = Periplasmic lipopolysaccharide group O:9 with a short O antigen polysaccharide [side 2]
Mass and charge balanced. Transport between compartments.

The same reaction in each source database:
- BiGG EX_LPS9_ST_e (Short O-antigen group O:9 export): Periplasmic lipopolysaccharide group O:9 with a short O antigen polysaccharide [model boundary] = Periplasmic lipopolysaccharide group O:9 with a short O antigen polysaccharide [extracellular]
- BiGG LPS9TST (Short O-antigen group O:9 periplasmic translocase via ABC transporter): Periplasmic lipopolysaccharide group O:9 with a short O antigen polysaccharide [extracellular] = Periplasmic lipopolysaccharide group O:9 with a short O antigen polysaccharide [periplasm]
